Module: Riboflavin biosynthesis, fungi, GTP => riboflavin/FMN/FAD
KEGG module M00911
Class: Pathway modules > Metabolism of cofactors and vitamins > Cofactor and vitamin metabolism

Reaction steps:
(1) GTP => 2,5-Diamino-6-(5-phospho-D-ribosylamino)pyrimidin-4(3H)-one. GTP + 4 H2O <=> Formate + 2,5-Diamino-6-(5-phospho-D-ribosylamino)pyrimidin-4(3H)-one + 2 Orthophosphate (R00425, EC 3.5.4.25); catalysed by GTP cyclohydrolase II (ribA, RIB1, K01497). Genes: budding yeast RIB1; E. coli ribA.
(2) 2,5-Diamino-6-(5-phospho-D-ribosylamino)pyrimidin-4(3H)-one => 2,5-Diamino-6-(5-phospho-D-ribitylamino)pyrimidin-4(3H)-one. 2,5-Diamino-6-(5-phospho-D-ribosylamino)pyrimidin-4(3H)-one + NADH + H+ <=> 2,5-Diamino-6-(5-phospho-D-ribitylamino)pyrimidin-4(3H)-one + NAD+ (R09375, EC 1.1.1.302); catalysed by 2,5-diamino-6-(ribosylamino)-4(3H)-pyrimidinone 5'-phosphate reductase (RIB7, arfC, K14654). Genes: budding yeast RIB7. Alternatively: 2,5-Diamino-6-(5-phospho-D-ribosylamino)pyrimidin-4(3H)-one + NADPH + H+ <=> 2,5-Diamino-6-(5-phospho-D-ribitylamino)pyrimidin-4(3H)-one + NADP+ (R09376, EC 1.1.1.302); catalysed by 2,5-diamino-6-(ribosylamino)-4(3H)-pyrimidinone 5'-phosphate reductase (RIB7, arfC, K14654). Genes: budding yeast RIB7.
(3) 2,5-Diamino-6-(5-phospho-D-ribitylamino)pyrimidin-4(3H)-one => 5-Amino-6-(5'-phospho-D-ribitylamino)uracil. 2,5-Diamino-6-(5-phospho-D-ribitylamino)pyrimidin-4(3H)-one + H2O <=> 5-Amino-6-(5'-phospho-D-ribitylamino)uracil + Ammonia (R09377); catalysed by tRNA pseudouridine32 synthase / 2,5-diamino-6-(5-phospho-D-ribitylamino)-pyrimidin-4(3H)-one deaminase (RIB2, PUS8, K14655). Genes: budding yeast RIB2.
(4) 5-Amino-6-(5'-phospho-D-ribitylamino)uracil => 5-Amino-6-(1-D-ribitylamino)uracil. 5-Amino-6-(5'-phospho-D-ribitylamino)uracil + H2O <=> 5-Amino-6-(1-D-ribitylamino)uracil + Orthophosphate (R07280, EC 3.1.3.104).
(5) New starting compound: D-Ribulose 5-phosphate => L-3,4-Dihydroxybutan-2-one 4-phosphate. D-Ribulose 5-phosphate <=> L-3,4-Dihydroxybutan-2-one 4-phosphate + Formate (R07281, EC 4.1.99.12); catalysed by 3,4-dihydroxy 2-butanone 4-phosphate synthase (ribB, RIB3, K02858). Genes: budding yeast RIB3; E. coli ribB.
(6) 5-Amino-6-(1-D-ribitylamino)uracil + L-3,4-Dihydroxybutan-2-one 4-phosphate => 6,7-Dimethyl-8-(D-ribityl)lumazine. 5-Amino-6-(1-D-ribitylamino)uracil + L-3,4-Dihydroxybutan-2-one 4-phosphate <=> 6,7-Dimethyl-8-(D-ribityl)lumazine + 2 H2O + Orthophosphate (R04457, EC 2.5.1.78); catalysed by 6,7-dimethyl-8-ribityllumazine synthase (ribH, RIB4, K00794). Genes: budding yeast RIB4; Arabidopsis COS1; E. coli ribE.
(7) 6,7-Dimethyl-8-(D-ribityl)lumazine => Riboflavin. 2 6,7-Dimethyl-8-(D-ribityl)lumazine <=> Riboflavin + 5-Amino-6-(1-D-ribitylamino)uracil (R00066, EC 2.5.1.9); catalysed by riboflavin synthase (ribE, RIB5, K00793). Genes: budding yeast RIB5; Arabidopsis AT2G20690; E. coli ribC.
(8) Riboflavin => FMN. ATP + Riboflavin <=> ADP + FMN (R00549, EC 2.7.1.26); catalysed by riboflavin kinase (RFK, FMN1, K00861). Genes: human RFK; budding yeast FMN1.
(9) FMN => FAD. ATP + FMN <=> Diphosphate + FAD (R00161, EC 2.7.7.2); catalysed by FAD synthetase (FLAD1, K00953). Genes: human FLAD1; budding yeast FAD1.

Required orthologs, block by block:
(1) GTP cyclohydrolase II (ribA, RIB1, K01497)
(2) 2,5-diamino-6-(ribosylamino)-4(3H)-pyrimidinone 5'-phosphate reductase (RIB7, arfC, K14654)
(3) tRNA pseudouridine32 synthase / 2,5-diamino-6-(5-phospho-D-ribitylamino)-pyrimidin-4(3H)-one deaminase (RIB2, PUS8, K14655)
(4) a step with no known enzyme
(5) 3,4-dihydroxy 2-butanone 4-phosphate synthase (ribB, RIB3, K02858)
(6) 6,7-dimethyl-8-ribityllumazine synthase (ribH, RIB4, K00794)
(7) riboflavin synthase (ribE, RIB5, K00793)
(8) riboflavin kinase (RFK, FMN1, K00861)
(9) FAD synthetase (FLAD1, K00953)

Logical definition:
K01497 K14654 K14655 -- K02858 K00794 K00793 K00861 K00953

Organisms with the complete set:
41 genomes: Fungi 41
Including Saccharomyces cerevisiae (budding yeast)

Pathways:
Riboflavin metabolism (map00740)
Metabolic pathways (map01100)
Biosynthesis of cofactors (map01240)

References:
Bacher A et al. Biosynthesis of vitamin b2 (riboflavin). Annu Rev Nutr 20:153-67 (2000) doi:10.1146/annurev.nutr.20.1.153
